A compound

[Properties]
* Formula: C48H70O7
* Exact mass: 758.5122
* Mol weight: 759.06

[Reactions]
* (2'S)-Deoxymyxol 2'-(2,4-di-O-methyl-alpha-L-fucoside) <=> this compound (R07554, EC 1.14.13.-)

[Pathways]
* Carotenoid biosynthesis (map00906)

[Classification]
* Lipids > PR  Prenol lipids > PR01 Isoprenoids > PR0107 C40 isoprenoids (tetraterpenes)
* Secondary metabolites in pathway maps [br08011.html] > Biosynthetic pathways and modules of secondary metabolites

The compound described above: (3R,2'S)-Myxol 2'-(2,4-di-O-methyl-alpha-L-fucoside)
KEGG compound C15937

[Cross-references]
* PubChem: 47205254
* ChEBI: 80191
* LIPIDMAPS: LMPR01070550
* J-GLOBAL: J2.797.014A
